MNXR207319: reaction in the MetaNetX namespace

Reaction: hexadecanoate [side 1] + (S)-carnitine [side 2] = hexadecanoate [side 2] + (S)-carnitine [side 1]
Mass and charge balanced. Transport between compartments.
Compounds:
- hexadecanoate (MNXM108; chebi:7896), C16H31O2, charge -1, SMILES CCCCCCCCCCCCCCCC(=O)[O-]
- (S)-carnitine (MNXM1105736; chebi:11060), C7H15NO3, charge 0, SMILES C[N+](C)(C)C[C@@H](O)CC(=O)[O-]

The same reaction in each source database:
- VMH r2508: L-Carnitine [endoplasmic reticulum] + Hexadecanoate (n-C16:0) [cytosol] => L-Carnitine [cytosol] + Hexadecanoate (n-C16:0) [endoplasmic reticulum]
